# YdcR regulon

Organism: Salmonella typhimurium LT2
Source: RegPrecise 3
Regulator type: Transcription factor
Size: 1 genes in 1 operons
Method: comparative genomics reconstruction; positions are relative to the first gene's start codon

Regulated operons:
Operon PF10777
  Site: AACTGTTATGCTAAT-(9)-ATCTGTTACTTTTTT at -106 (score 8.5)
  PF10777 (STM0471): Extracytoplasmic function sigma factor YlaC

Regulator family: GntR/MocR
Regulator locus tag: STM1598
Regulog: YdcR - Enterobacteriales
